# Bifunctional peroxisomal enzyme deficiency
Organism: Homo sapiens
Source: DisGeNet, disease

Members (2):
1. EHHADH, HSD17B4